Reaction: 3-Methylbenzaldehyde + NADP+ + H2O <=> m-Methylbenzoate + NADPH + H+
KEGG reaction R05664

[Equation]
3-Methylbenzaldehyde + NADP+ + H2O <=> m-Methylbenzoate + NADPH + H+

[Compounds]
  H2O (C00001, H2O)
  NADPH (C00005, C21H30N7O17P3)
  NADP+ (C00006, C21H29N7O17P3)
  H+ (C00080, H)
  3-Methylbenzaldehyde (C07209, C8H8O)
  m-Methylbenzoate (C07211, C8H8O2)

[Substrate-product pairs]
  NADPH / NADP+ (RC00001)
  3-Methylbenzaldehyde / m-Methylbenzoate (RC00075)

[Pathways]
  Xylene degradation (map00622)
  Metabolic pathways (map01100)
  Microbial metabolism in diverse environments (map01120)
  Degradation of aromatic compounds (map01220)

[Modules]
  Xylene degradation, xylene => methylbenzoate (M00537)

[Enzymes]
  benzaldehyde dehydrogenase (NAD+) (EC 1.2.1.28)
  benzaldehyde dehydrogenase (NADP+) (EC 1.2.1.7)

[Orthologs]
  benzaldehyde dehydrogenase (NAD) (xylC, K00141)
